Organism: Mus musculus
Source: CORUM 5.0

Subunits:
1. Snap23
2. Stx4
3. Vamp8

Complex: SNARE complex (Stx4, Vamp8, Snap23)